EC 3.2.1.139: alpha-glucuronidase

Reaction catalysed:
- an alpha-D-glucuronoside + H2O = D-glucuronate + an alcohol
Other names: alpha-glucosiduronase
Comments:
- Considerable differences in the specificities of the enzymes from different fungi for alpha-D-glucosiduronates have been reported.
Class: Hydrolases (EC 3.-.-.-) > Glycosylases (EC 3.2.-.-) > Glycosidases, i.e. enzymes hydrolyzing O- and S-glycosyl compounds (EC 3.2.1.-)
Rhea reactions: an alpha-D-glucuronoside + H2O = D-glucuronate + an alcohol (RHEA:20005)

Swiss-Prot proteins (12 in 12 organisms):
- Aspergillus clavatus (strain ATCC 1007 / CBS 513.65 / DSM 816 / NCTC 3887 / NRRL 1 / QM 1276 / 107): aguA (A1CC12)
- Aspergillus fischeri (strain ATCC 1020 / DSM 3700 / CBS 544.65 / FGSC A1164 / JCM 1740 / NRRL 181 / WB 181) (Neosartorya fischeri): aguA (A1DD80)
- Aspergillus flavus (strain ATCC 200026 / FGSC A1120 / IAM 13836 / NRRL 3357 / JCM 12722 / SRRC 167): aguA (B8NGU1)
- Aspergillus fumigatus (strain ATCC MYA-4609 / CBS 101355 / FGSC A1100 / Af293) (Neosartorya fumigata): aguA (Q4WW45)
- Aspergillus fumigatus (strain CBS 144.89 / FGSC A1163 / CEA10) (Neosartorya fumigata): aguA (B0Y2K1)
- Aspergillus nidulans (strain FGSC A4 / ATCC 38163 / CBS 112.46 / NRRL 194 / M139) (Emericella nidulans): aguA (Q5AQZ4)
- Aspergillus niger: aguA (Q96WX9)
- Aspergillus niger (strain ATCC MYA-4892 / CBS 513.88 / FGSC A1513): aguA (A2R3X3)
- Aspergillus oryzae (strain ATCC 42149 / RIB 40) (Yellow koji mold): aguA (Q2UFP4)
- Aspergillus terreus (strain NIH 2624 / FGSC A1156): aguA (Q0CJP9)
- Aspergillus tubingensis: aguA (O42814)
- Trichoderma reesei (Filamentous fungus) (Hypocrea jecorina): Q99024
